Reaction: neoabietadiene-diol (MNXM12440) + NADP(+) (MNXM5) + H2O (WATER) = neoabietadienol (MNXM165011) + H(+) (MNXM1) + O2 (MNXM735438) + NADPH (MNXM738702)
Mass and charge balanced.
Compounds:
- neoabietadiene-diol (MNXM12440; metacycM:CPD-8710), C20H32O2, charge 0, SMILES CC(C)=C1C=C2CCC3[C@](C)(C(O)O)CCC[C@]3(C)[C@H]2CC1
- NADP(+) (MNXM5; chebi:58349), C21H25N7O17P3, charge -3, SMILES NC(=O)C1=CC=C[N+]([C@@H]2O[C@H](COP(=O)([O-])OP(=O)([O-])OC[C@H]3O[C@@H](N4C=NC5=C4N=CN=C5N)[C@H](OP(=O)([O-])[O-])[C@@H]3O)[C@@H](O)[C@H]2O)=C1
- H2O (WATER; mnx:WATER), H2O, charge 0, SMILES [H]O[H]
- neoabietadienol (MNXM165011; metacycM:CPD-8709), C20H32O, charge 0, SMILES CC(C)=C1C=C2CCC3[C@](C)(CO)CCC[C@]3(C)[C@H]2CC1
- H(+) (MNXM1; mnx:PROTON), H, charge 1, SMILES [H+]
- O2 (MNXM735438; chebi:15379), O2, charge 0, SMILES O=O
- NADPH (MNXM738702; chebi:57783), C21H26N7O17P3, charge -4, SMILES NC(=O)C1=CN([C@@H]2O[C@H](COP(=O)([O-])OP(=O)([O-])OC[C@H]3O[C@@H](N4C=NC5=C4N=CN=C5N)[C@H](OP(=O)([O-])[O-])[C@@H]3O)[C@@H](O)[C@H]2O)C=CC1

The same reaction in each source database:
- MetaCyc: H+ + neoabietadienol + NADPH + dioxygen => neoabietadiene-diol + NADP+ + H2O
- ModelSEED: NADPH + O2 + H+ + neoabietadienol = H2O + NADP + neoabietadiene-diol

Names: RXN-8520.c
EC numbers: 1.14.13; 1.14.13.-
Source identifiers: MetaCyc RXN-8520, ModelSEED rxn24977
MetaNetX MNXR122353
